Compound: Granilin
KEGG compound C09470

[Properties]
* Formula: C15H20O4
* Exact mass: 264.1362
* Mol weight: 264.32

[Classification]
* Phytochemical compounds > Terpenoids > Sesquiterpenoids (C15) > Eudesmanes

[Cross-references]
* CAS: 40737-97-1
* PubChem: 11661
* ChEBI: 5536
* KNApSAcK: C00003296
* J-GLOBAL: J16.517D
